GTP + AH2 + S-adenosyl-L-methionine = 3'-deoxy-3',4'-didehydro-GTP + 5'-deoxyadenosine + L-methionine + A + H2O + H(+)
Rhea reaction RHEA:72143

Left side:
- GTP [GTP(4−)]: CHEBI:37565; formula C10H12N5O14P3, charge -4; SMILES Nc1nc2c(ncn2[C@@H]2O[C@H](COP(=O)([O-])OP(=O)([O-])OP(=O)([O-])[O-])[C@@H](O)[C@H]2O)c(=O)[nH]1
- AH2 [hydrogen donor]: CHEBI:17499; formula H2R, charge 0; SMILES [H]*[H]
- S-adenosyl-L-methionine [S-adenosyl-L-methionine zwitterion]: CHEBI:59789; formula C15H23N6O5S, charge 1; SMILES C[S+](CC[C@H]([NH3+])C(=O)[O-])C[C@H]1O[C@@H](n2cnc3c(N)ncnc32)[C@H](O)[C@@H]1O
Right side:
- 3'-deoxy-3',4'-didehydro-GTP [3'-deoxy-3',4'-didehydro-GTP(4−)]: CHEBI:191857; formula C10H10N5O13P3, charge -4; SMILES Nc1nc2c(ncn2[C@@H]2OC(COP(=O)([O-])OP(=O)([O-])OP(=O)([O-])[O-])=C[C@H]2O)c(=O)[nH]1
- 5'-deoxyadenosine: CHEBI:17319; formula C10H13N5O3, charge 0; SMILES C[C@H]1O[C@@H](n2cnc3c(N)ncnc32)[C@H](O)[C@@H]1O
- L-methionine [L-methionine zwitterion]: CHEBI:57844; formula C5H11NO2S, charge 0; SMILES CSCC[C@H]([NH3+])C(=O)[O-]
- A [hydrogen acceptor]: CHEBI:13193; formula R, charge 0; SMILES *
- H2O [water]: CHEBI:15377; formula H2O, charge 0; SMILES O
- H(+) [hydron]: CHEBI:15378; formula H, charge 1; SMILES [H+]
Reaction SMILES (left to right): NC1=NC2=C(N=CN2[C@@H]2O[C@H](COP(=O)([O-])OP(=O)([O-])OP(=O)([O-])[O-])[C@@H](O)[C@H]2O)C(=O)N1.[H]*[H].C[S+](CC[C@H]([NH3+])C(=O)[O-])C[C@H]1O[C@@H](N2C=NC3=C2N=CN=C3N)[C@H](O)[C@@H]1O>>NC1=NC2=C(/N=C\N2[C@@H]2OC(COP(=O)([O-])OP(=O)([O-])OP(=O)([O-])[O-])=C[C@H]2O)C(=O)N1.C[C@H]1O[C@@H](N2C=NC3=C(N)N=CN=C32)[C@H](O)[C@@H]1O.CSCC[C@H]([NH3+])C(=O)[O-].*.[H]O[H].[H+]
Status: approved, chemically balanced.

Enzymes curated in Swiss-Prot (5 proteins, 5 organisms):
- Fibrobacter sp. (strain UWH6): vip56, S-adenosylmethionine-dependent nucleotide dehydratase (A0A1M7D0R2; physiological direction left-to-right; experimental; PMID:32937646)
- Coraliomargarita akajimensis (strain DSM 45221 / IAM 15411 / JCM 23193 / KCTC 12865 / 04OKA010-24): vip15, S-adenosylmethionine-dependent nucleotide dehydratase (D5EID4; physiological direction left-to-right; curator inference; PMID:32937646)
- Lacinutrix mariniflava: vip60, S-adenosylmethionine-dependent nucleotide dehydratase (P0DW53; physiological direction left-to-right; curator inference; PMID:32937646)
- Lewinella persica (strain ATCC 23167 / DSM 23188 / NBRC 102663 / NCIMB 1396 / T-3) (Herpetosiphon persicus): vip21, S-adenosylmethionine-dependent nucleotide dehydratase (P0DW52; physiological direction left-to-right; curator inference; PMID:32937646)
- Pseudoalteromonas ulvae: vip58, S-adenosylmethionine-dependent nucleotide dehydratase (A0A244CMP0; physiological direction left-to-right; curator inference; PMID:32937646)

Literature: PMID:32937646
